Type: synthetic organic

Targets:
1. GluN1 [Grin1] (antagonist, selective; pIC50 8.7; rat; PMID 8182696)
2. GluN2A [GRIN2A] (antagonist, selective; human)
3. GluN2B [GRIN2B] (antagonist, selective; human)
4. GluN2C [GRIN2C] (antagonist, selective; human)
5. GluN2D [GRIN2D] (antagonist, selective; human)

Ligand: L701324